Automatic matches of the figure's words to Homo sapiens gene names (unchecked): AKT1, AKT2, AKT3, PIK3CA, PIK3CB, PIK3CD, PIK3CG, PIK3R3, PIK3R4, PIK3R5, PIK3R6, PIK3R1, PIK3R2, STAT3, MAPK1, MAPK3, MAPK11, MAPK12, MAPK13, MAPK14, MAPK8, MAPK9, MAPK10, CRK, AIMP2, GRAP2, AHSA1, POLDIP2

Caption: Regulation of HN on MAPKs, PI3K/AKT, and JAK2/STAT3 under oxidative stress. HN inhibits intracellular Ca2+ influx, inhibits ROS formation, activates MAPKs inhibitors, inhibits the activation of JNK and p38 MAPK, and reduces oxidative stress damage; HN activates the PI3K/Akt signaling pathway, which further activates the downstream JAK2/STAT3 signaling pathway, promotes the expression of antioxidant protein, reduces the level of ROS, and reduces the oxidative stress damage.
Paper: Protective Mechanism of Humanin Against Oxidative Stress in Aging-Related Cardiovascular Diseases. He Cai, et al. Front Endocrinol (Lausanne). 2021;12:683151. PMC8222669, F4
Pathway figure: Protective Mechanism of Humanin Against Oxidative Stress in Aging-Related Cardiovascular Diseases
